Relations of Homo sapiens MIR646 in Comparative Toxicogenomics Database, through Pathway Commons

MIR646 is affected by progesterone [PMID 22950660].